MNXR157682: Galactolipid galactosyltransferase(18:1(9Z)/16:2(9Z,12Z))

Reaction: 1,2-Diacyl-sn-glycerol(18:1(9Z)/16:2(9Z,12Z)) + Digalactosyl-diacylglycerol(18:1(9Z)/16:2(9Z,12Z)) = 2 1,2-Diacyl-3-O-galactosyl-sn-glycerol(18:1(9Z)/16:2(9Z,12Z))
Not balanced or not checked.
Compounds:
- 1,2-Diacyl-sn-glycerol(18:1(9Z)/16:2(9Z,12Z)) (MNXM1091542; biggM:12dgr1819Z162n4)
- Digalactosyl-diacylglycerol(18:1(9Z)/16:2(9Z,12Z)) (MNXM1092841; biggM:dgdg1819Z162n4)
- 1,2-Diacyl-3-O-galactosyl-sn-glycerol(18:1(9Z)/16:2(9Z,12Z)) (MNXM1093374; biggM:mgdg1819Z162n4)

The same reaction in each source database:
- BiGG GGGT_OLE_HDDE_11_h (Galactolipid galactosyltransferase(18:1(9Z)/16:2(9Z,12Z))): Digalactosyl-diacylglycerol(18:1(9Z)/16:2(9Z,12Z)) + 1,2-Diacyl-sn-glycerol(18:1(9Z)/16:2(9Z,12Z)) = 2 1,2-Diacyl-3-O-galactosyl-sn-glycerol(18:1(9Z)/16:2(9Z,12Z))
